# Pre-mRNA-processing factor 19 (gene PRPF19, UniProt Q9UMS4, HMDBP09278, locus 11q12.2); also called Nuclear matrix protein 200, PRP19/PSO4 homolog, Senescence evasion factor, hPso4

Organism: Homo sapiens
Type: enzyme
EC: 2.3.2.27
Location: Nucleus; Nucleus; Cytoplasm; cytoskeleton; spindle; nucleoplasm
General function: Involved in ubiquitin-protein ligase activity
Specific function: Plays a role in DNA double-strand break (DSB) repair and pre-mRNA splicing reaction. Binds double-stranded DNA in a sequence-nonspecific manner. Acts as a structural component of the nuclear framework. May also serve as a support for spliceosome binding and activity. Essential for spliceosome assembly in a oligomerization-dependent manner and might also be important for spliceosome stability. May have E3 ubiquitin ligase activity. The PSO4 complex is required in the DNA interstrand cross-links (ICLs) repair process. Overexpression of PRPF19 might extend the cellular life span by increasing the resistance to stress or by improving the DNA repair capacity of the cells
Domains: WD40 (PF00400), U-box (PF04564), Prp19 (PF08606)

## Associated metabolites
Adenosine monophosphate; Pyrophosphate; Adenosine triphosphate; Phosphate

## Gene Ontology
Component: ubiquitin ligase complex; macromolecular complex; protein complex
Function: acid-amino acid ligase activity; catalytic activity; ligase activity; small conjugating protein ligase activity; ligase activity, forming carbon-nitrogen bonds; ubiquitin-protein ligase activity
Process: protein modification process; metabolic process; protein ubiquitination; macromolecule metabolic process; macromolecule modification; protein modification by small protein conjugation; protein modification by small protein conjugation or removal

## References
PMID 15489334, PMID 19608861, PMID 18669648, PMID 19413330, PMID 12429849, PMID 12960389, PMID 11991638, PMID 11082287, PMID 10404385, PMID 16332694, PMID 15660529, PMID 16223718, PMID 16388800